wasb (ZFIN:ZDB-GENE-030131-7098)
Organism: Danio rerio
Type: Gene Ontology causal activity model

Annotated activities:
- wasb acts causally upstream of or within neutrophil chemotaxis [mutant phenotype: PMID 23868979]
- wasb acts causally upstream of or within regulation of neutrophil migration [mutant phenotype: PMID 23868979]
- wasb acts causally upstream of or within leukocyte chemotaxis [mutant phenotype: PMID 18782862]
- wasb acts causally upstream of or within macrophage chemotaxis [mutant phenotype: PMID 23868979]